# BCHE-KRT9 complex

Organism: Homo sapiens
Source: CORUM
Cell line: human blood serum
Purification: coimmunoprecipitation; mass spectrometry studies of complexes; pull down; western blot
Reference: PMID 34639003

Butyrylcholinesterase (BChE), an enzyme existing mainly as a glycosylated soluble tetramer, plays an important role in the metabolism of many drugs. Binding studies revealed that BChE interacts with a number of proteins in the human serum. Pull-down studies showed that probably all detected keratin and the immune system proteins bind non-specifically, while proteins, i.e., ApoA-I, clusterin, vitronectin, and serum albumin, seem to bind more specifically to BChE protein.

Subunits (2):
- BCHE (butyrylcholinesterase): Cholinesterase
- KRT9 (keratin 9): Keratin, type I cytoskeletal 9

Functions: cholinesterase activity
Drugs: Tacrine was withdrawn from the market in 2013 due to its hepatotoxicity (PMID: 31311169).
